anaerobic energy metabolism (invertebrates, cytosol)

Source: MetaCyc pathway diagram

Identifier: PWY-7383

Processes:
1. ADP + H+ + phosphoenolpyruvate <=> pyruvate + ATP
   catalysed by: pyruvate kinase; Pyk (needs or is activated by Mg2+, Co2+, Mn2+, phosphoenolpyruvate); pyruvate kinase R/L; cytosolic pyruvate kinase (needs or is activated by K+, Mg2+) (inhibited by ATP, glu, β-D-fructose 1,6-bisphosphate); Pyk (needs or is activated by Mg2+, β-D-fructose 1,6-bisphosphate); CTHBP; Pyk; cytosolic pyruvate kinase (needs or is activated by asp, K+, Mg2+) (inhibited by oxalate, glu, quercetin, rutin); plastidic pyruvate kinase (needs or is activated by CMP [leucoplast], trp [leucoplast], AMP [leucoplast], asp [leucoplast], GDP [leucoplast], phosphate [leucoplast], K+ [leucoplast], Mg2+ [leucoplast], GMP [leucoplast], 3-phospho-D-glycerate [leucoplast], UDP [leucoplast]) (inhibited by Ca2+ [leucoplast], Ni2+ [leucoplast], fumarate [leucoplast], ATP [leucoplast], oxalate [leucoplast], citrate [leucoplast]); PykF (needs or is activated by Ca2+, β-D-fructose 1,6-bisphosphate, K+, Mg2+) (inhibited by Ca2+, succinyl-CoA, ATP, GTP); PykF (needs or is activated by β-D-fructose 1,6-bisphosphate, Mg2+, Mn2+, K+, ammonium) (inhibited by phosphate); plastidic pyruvate kinase (pyruvate kinase β subunit, pyruvate kinase α subunit) (needs or is activated by D-gluconate 6-phosphate [plastid], Mg2+ [plastid], K+ [plastid]) (inhibited by 2-oxoglutarate [plastid], oxalate [plastid], citrate [plastid]); pyruvate kinase (needs or is activated by glucose-1,6-bisphosphate, β-D-fructose 1,6-bisphosphate, Mg2+, Mn2+, cyclic-AMP) (inhibited by ala, Ca2+, ATP, ADP); PykA (needs or is activated by AMP, K+, Mg2+, D-glucose 6-phosphate, D-ribose 5-phosphate) (inhibited by phosphate)
2. pyruvate + glu <=> 2-oxoglutarate + ala
   catalysed by: ALT2; alanine transaminase; ALT1; AlaB; alanine aminotransferase (needs or is activated by PLP) (inhibited by carboxymethoxylamine, hydroxylamine, p-hydroxymercuribenzoate, Hg2+); Aat; alanine aminotransferase; AlaC; tryptophan aminotransferase [cytoplasm]; AlaA
3. 2-oxoglutarate + asp <=> oxaloacetate + glu
   catalysed by: aspartate aminotransferase (needs or is activated by PLP) (inhibited by glutarate, adipate, maleate, succinate); aspartate transaminase; AspC; aspartate aminotransferase; aspartate transaminase [mitochondrion]; aspartate aminotransferase 1; AspC (needs or is activated by PLP) (inhibited by 2-methylaspartate, (S)-4-amino-4,5-dihydro-2-thiophenecarboxylate, maleate); aspartate aminotransferase (needs or is activated by PLP) (inhibited by sodium tetrahydridoborate); aspartate transaminase [multifunctional]; SerC
4. phosphoenolpyruvate + CO2 + GDP => GTP + oxaloacetate
   catalysed by: phosphoenolpyruvate carboxykinase, cytosolic [GTP]; phosphoenolpyruvate carboxykinase [GTP], mitochondrial [mitochondrion]
5. CO2 + phosphoenolpyruvate + IDP => oxaloacetate + ITP
   catalysed by: phosphoenolpyruvate carboxykinase, cytosolic [GTP]; phosphoenolpyruvate carboxykinase [GTP], mitochondrial [mitochondrion]
6. H+ + oxaloacetate + NADH <=> (S)-malate + NAD+
   catalysed by: malate dehydrogenase (NAD); malate dehydrogenase; Mdh; malate dehydrogenase [mitochondrion]; malate dehydrogenase (NAD) [chloroplast]; cytosolic malate dehydrogenase; mitochondrial malate dehydrogenase [mitochondrial matrix]
7. ala <=> D-ala
   catalysed by: DadX (needs or is activated by PLP) (inhibited by D-cycloserine, glycyl-glycine, L-cycloserine, 2-chloro-L-alanine, gly); VanT; alanine racemase (needs or is activated by PLP) (inhibited by hydroxylamine, phenylhydrazine); Alr (needs or is activated by PLP) (inhibited by D-cycloserine)
